Type: protein
Organism: Homo sapiens

Targets:
- [this protein] up-regulates the activity of DNA_repair (phenotype) (indirect). PMID 30327428
- [this protein] up-regulates Nucleotide-excision_repair (phenotype) (indirect). PMID 24086043

Regulator: XPA
Identifier: P23025
Protein name: DNA repair protein complementing XP-A cells